Possible Homo sapiens genes, matched automatically to the figure's text: HMBS, ALAD, UROS, SLC25A11, SLC25A37, ABCB6, UROD, CPOX

Caption: (A) Heme biosynthesis is an eight-step enzymatic pathway that begins with the synthesis of ALA in the mitochondria from the amino acid glycine and succinyl-CoA, derived from the Krebs Cycle. The processes for import of glycine and the export of ALA for heme synthesis are unknown. ALA is then transported from the mitochondria into the cytosol where, in mammals. the subsequent four steps occur. The intermediate CPgenIII is transported back into the mitochondria for the final three steps. Researchers have demonstrated that ABCB6 or OGC may import CPgenIII into the mitochondria. The final step is the insertion of ferrous iron, transported by Mitoferrin (Mfrn), into the protoporphyrin IX (PPIX) ring, and this reaction is catalyzed by ferrochelatase (FECH). Mitochondrial enzymes are highlighted in red and cytosolic enzymes in green. (B) Structures of 2-oxoglutarate and the fluorescent porphyrin derivatives palladium meso-tetra(4-carboxyphenyl)porphyrin and palladium meso-tetra(4-aminophenyl)porphyrin. Compare Fig. 3B with the structure of heme b in .
Paper: Trafficking of Heme and Porphyrins in Metazoa. Scott Severance, et al. Chem Rev. ;109(10):4596-4616. PMC2769250, F3a
Pathway figure: Trafficking of Heme and Porphyrins in Metazoa
